enabled by CPX-15 Scer
GO-CAM causal activity model. Organism: Saccharomyces cerevisiae S288C.
Gene products: CPX-15

Activities:
1. single-stranded telomeric DNA binding, enabled by CPX-15 [PMID 38613387]
   is causally upstream of or within obsolete negative regulation of DNA duplex unwinding [PMID 38613387]

2. activity of CPX-15 [PMID 40675158]
   part of: positive regulation of double-strand break repair via nonhomologous end joining [PMID 40675158]